Reaction: NAD+ + Coenzyme A + 3-Oxopropanoate <-> NADH + H+ + CO2 + Acetyl-CoA (SABIO-RK)

Bacillus subtilis: methylmalonate-semialdehyde dehydrogenase (acylating) (EC 1.2.1.27), iolA (P42412). Source: Mechanistic characterization of the MSDH (methylmalonate semialdehyde dehydrogenase) from Bacillus subtilis (PMID 16332250).
  Coenzyme A + NAD+ + 3-Oxopropanoate => CO2 + H+ + Acetyl-CoA + NADH; rate law Michaelis-Menten; pH 8.2, 30 °C; concentration(Coenzyme A) 0.0005 M, concentration(NAD+) 0.012 M, kcat 7.4 ± 0.3 s^-1, Km(3-Oxopropanoate) 0.00012 ± 1e-05 M
  Coenzyme A + NAD+ + 3-Oxopropanoate => NADH + CO2 + H+ + Acetyl-CoA; rate law Michaelis-Menten; pH 8.2, 30 °C; kcat 7.4 ± 0.3 s^-1, concentration(3-Oxopropanoate) 0.001 M, concentration(Coenzyme A) 0.0005 M, Km(NAD+) 0.00178 ± 0.00039 M
  NAD+ + 3-Oxopropanoate + Coenzyme A => NADH + CO2 + H+ + Acetyl-CoA; rate law Michaelis-Menten; pH 8.2, 30 °C; Km(Coenzyme A) 3e-05 ± 1e-05 M, concentration(NAD+) 0.012 M, concentration(3-Oxopropanoate) 0.001 M, kcat 7.4 ± 0.3 s^-1
Prototheca zopfii: malonate-semialdehyde dehydrogenase (acetylating) (EC 1.2.1.18).
  NAD+ + 3-Oxopropanoate + Coenzyme A => NADH + H+ + CO2 + Acetyl-CoA; rate law Michaelis-Menten; pH 7.5, 20 °C; concentration(Coenzyme A) 0.00054 M, concentration(NAD+) 0.0016 M, concentration(3-Oxopropanoate) 0.000444 M, Vmax 2.85e-08 mol/s, Km(3-Oxopropanoate) 0.00026 M
  3-Oxopropanoate + Coenzyme A + NAD+ => CO2 + Acetyl-CoA + NADH + H+; rate law Michaelis-Menten; pH 7.5, 20 °C; concentration(NAD+) 0.0016 M, concentration(Coenzyme A) 0.00054 M, Km(Coenzyme A) 0.00013 M, concentration(3-Oxopropanoate) 0.00044 M, Vmax 2.85e-08 mol/s
  NAD+ + 3-Oxopropanoate + Coenzyme A => H+ + CO2 + NADH + Acetyl-CoA; rate law Michaelis-Menten; pH 7.5, 20 °C; concentration(NAD+) 0.0016 M, Vmax 2.85e-08 mol/s, concentration(3-Oxopropanoate) 0.00044 M, Km(NAD+) 0.00034 M, concentration(Coenzyme A) 0.00054 M
Rattus norvegicus: malonate-semialdehyde dehydrogenase (acetylating) (EC 1.2.1.18), Aldh6a1 (Q02253). Source: Purification and characterization of methylmalonate-semialdehyde dehydrogenase from rat liver. Identity to malonate-semialdehyde dehydrogenase (PMID 2768248).
  Coenzyme A + 3-Oxopropanoate + NAD+ => NADH + H+ + Acetyl-CoA + CO2; tissue liver; rate law Michaelis-Menten; pH 8, 30 °C; concentration(3-Oxopropanoate) 0 to 0.0005 M, Vmax/Km(3-Oxopropanoate) 35 l g^-1 s^-1, Vmax 0.0001567 katal g^-1, concentration(Coenzyme A) 0.0005 M, Km(3-Oxopropanoate) 4.5e-06 M, concentration(NAD+) 0.002 M